MNXR150541: reaction in the MetaNetX namespace

Reaction: a secondary alcohol (MNXM728684) = Alkane (MNXM730254)
Not balanced or not checked.

The same reaction in each source database:
- KEGG R09467: Alkane <=> Secondary alcohol
